Compound: Diflunisal
KEGG compound C01691

## Properties
Formula: C13H8F2O3
Exact mass: 250.0442
Mol weight: 250.20

## Comment
Same as: D00130

## Cross-references
CAS: 22494-42-4
PubChem: 4832
ChEBI: 39669
PDB-CCD: 1FL[PDBj]
NIKKAJI: J3.155K
